Organism: Streptococcus dysgalactiae subsp. equisimilis GGS_124
Source: RegPrecise 3
Regulator type: RNA regulatory element
Size: 3 genes in 1 operons
Method: comparative genomics reconstruction; positions are relative to the first gene's start codon

Regulated operons:
- infC-rpmI-rplT. Element: GAGAAAAGCAGAAGT... at -137 (score 77.6). Genes: infC (SDEG_0770): Translation initiation factor 3; rpmI (SDEG_0771): LSU ribosomal protein L35p; rplT (SDEG_0772): LSU ribosomal protein L20p.

Regulon: L20_leader regulon
Biological process: Ribosome biogenesis
Regulator family: RF00558
Regulog: L20_leader - Streptococcaceae
